ARF6: innate immunity interactions
Curated in InnateDB. Organism: Homo sapiens.

ARF6 interacts with GGA1 (physical association). pull down, macrophage, ascites, PMID 22170068; anti tag coimmunoprecipitation, macrophage, ascites, PMID 22170068; affinity chromatography technology, PMID 19327867; pull down, PMID 23603394
ARF6 interacts with MAPK8IP3 (physical association). affinity chromatography technology, PMID 19211056
ARF6 interacts with SPAG9 (physical association). affinity chromatography technology, epithelial cell, cervical cell line, PMID 19211056